Pathway figure: Metabolic pathway of tramadol
Paper: Study of the pharmacokinetic changes of Tramadol in diabetic rats. Hoda Lavasani, et al. Daru. 2013;21(1):17-17. PMC3610115, F1
